MNXR133738: reaction in the MetaNetX namespace

Reaction: glutarate + CO2 + ferrocyanide = 2-oxoadipate + ferricyanide + H2O
Not balanced or not checked.
Compounds:
- glutarate (MNXM1021; chebi:30921), C5H6O4, charge -2, SMILES O=C([O-])CCCC(=O)[O-]
- CO2 (MNXM13; chebi:16526), CO2, charge 0, SMILES O=C=O
- ferrocyanide (MNXM729733; chebi:5032), C6FeN6, charge -4, SMILES N#C[Fe-4](C#N)(C#N)(C#N)(C#N)C#N
- 2-oxoadipate (MNXM263; chebi:57499), C6H6O5, charge -2, SMILES O=C([O-])CCCC(=O)C(=O)[O-]
- ferricyanide (MNXM729731; chebi:5020), C6FeN6, charge -3, SMILES N#C[Fe-3](C#N)(C#N)(C#N)(C#N)C#N
- H2O (WATER; mnx:WATER), H2O, charge 0, SMILES [H]O[H]
EC numbers: 1.2.4.2 (oxoglutarate dehydrogenase (succinyl-transferring)); 1.8.1.4 (dihydrolipoyl dehydrogenase); 2.3.1.61 (dihydrolipoyllysine-residue succinyltransferase)

The same reaction in each source database:
- SABIO-RK 8167: H2O + 2-Oxoadipate + Hexacyanoferrate(III) = CO2 + Glutarate + Hexacyanoferrate(II)
